Organism: Danio rerio
Specific function: Component of the adaptor complexes which link clathrin to receptors in coated vesicles. Clathrin-associated protein complexes are believed to interact with the cytoplasmic tails of membrane proteins, leading to their selection and concentration. AP50 is a subunit of the plasma membrane adaptor. The complex binds polyphosphoinositide-containing lipids (By similarity).
Domains: Adap_comp_sub (PF00928), Clat_adaptor_s (PF01217)

## Pathways
Endocytosis (map04144)

## Associated metabolites
Phosphatidylinositol 3,4,5-trisphosphate

## Gene Ontology
Biological process: vesicle-mediated transport; Wnt receptor signaling pathway; intracellular protein transport; endocytosis; clathrin-dependent endocytosis
Cellular component: intracellular membrane-bounded organelle; cytoplasmic vesicle; AP-2 adaptor complex
Molecular function: clathrin adaptor activity; lipid binding

## References
PMID 23594743

Protein: AP-2 complex subunit mu-A (gene AP2M1A, UniProt Q6NWK2, HMDBP14129); also called AP-2 mu-A chain, Clathrin assembly protein complex 2 mu-A medium chain, Clathrin coat assembly protein AP50-A, Clathrin coat-associated protein AP50-A, Mu2-adaptin-A, Plasma membrane adaptor AP-2 50 kDa protein A